Organism: Streptococcus pneumoniae (strain P1031)

Sub-pathway: O-acetyl-L-homoserine from L-homoserine
Step 1 of 1: Homoserine O-acetyltransferase, gene metAA (SPP_1599), UniProt C1CLS5, EC 2.3.1.31
  L-homoserine + acetyl-CoA = O-acetyl-L-homoserine + CoA [RHEA:13701]
  Location: Cytoplasm
  Evidence for the pathway: by sequence model

Pathway: L-methionine biosynthesis via de novo pathway (amino-acid biosynthesis) in Streptococcus pneumoniae (strain P1031).
